# kelch repeat and BTB domain-containing protein 6/7
KEGG ortholog K10474
Symbol: KBTBD6_7

[Functional classification]
- KEGG Orthology (KO) > Brite Hierarchies > Protein families: genetic information processing > Ubiquitin system
- Ubiquitin system > Ubiquitin ligases (E3) > Multi subunit type E3 > Cul3 complex > Adoptor and target recognizing subunit (BTB)

[Genes in model organisms]
- Homo sapiens (human): KBTBD7, KBTBD6
- Mus musculus (house mouse): Kbtbd7, Kbtbd6
- Rattus norvegicus (rat): Kbtbd7, Kbtbd6
- Danio rerio (zebrafish): kbtbd7

[References]
- Genau HM et al. CUL3-KBTBD6/KBTBD7 ubiquitin ligase cooperates with GABARAP proteins to spatially restrict TIAM1-RAC1 signaling. Mol Cell 57:995-1010 (2015) doi:10.1016/j.molcel.2014.12.040
